MNXR116297: 2-oxopropanal:D-fructose 1,6-bisphosphate glycerone-phosphotransferase

Reaction: beta-D-fructose 1,6-bisphosphate + methylglyoxal = D-glyceraldehyde 3-phosphate + 1-deoxy-D-threo-hexo-2,5-diulose 6-phosphate
Mass and charge balanced.
EC numbers: 2.2.1.-; 2.2.1.11 (6-deoxy-5-ketofructose 1-phosphate synthase)

The same reaction in each source database:
- KEGG R10049 (2-oxopropanal:D-fructose 1,6-bisphosphate glycerone-phosphotransferase): Methylglyoxal + D-Fructose 1,6-bisphosphate <=> D-Glyceraldehyde 3-phosphate + 6-Deoxy-5-ketofructose 1-phosphate
- MetaCyc RXN-10053: methylglyoxal + beta-D-fructofuranose 1,6-bisphosphate => D-glyceraldehyde 3-phosphate + 6-deoxy-5-ketofructose 1-phosphate
- Rhea 31911: beta-D-fructose 1,6-bisphosphate + methylglyoxal = 1-deoxy-D-threo-hexo-2,5-diulose 6-phosphate + D-glyceraldehyde 3-phosphate
- ModelSEED rxn20827 (6-deoxy-5-ketofructose 1-phosphate synthase; RXN-10053.c): 2-Oxopropanal + beta-D-Fructose 1,6-bisphosphate = Glyceraldehyde3-phosphate + 6-deoxy-5-ketofructose 1-phosphate
- ModelSEED rxn39985 (2-oxopropanal:D-fructose 1,6-bisphosphate glycerone-phosphotransferase): D-fructose-1,6-bisphosphate + 2-Oxopropanal = Glyceraldehyde3-phosphate + 6-deoxy-5-ketofructose 1-phosphate
